A glycan

Properties:
- Mass: 909.8 (Cer)
- Composition: (Gal)2 (Glc)1 (LAraf)1 (Neu5Ac)1 (Cer)1

The glycan described above: (Gal)2 (Glc)1 (LAraf)1 (Neu5Ac)1 (Cer)1
KEGG glycan G05482

Cross-references:
- CCSD
- GlyTouCan: G26731PN
- JCGGDB: JCGG-STR002131
